Signaling crosstalk between the TGF-Beta-activated Smad pathway and the Wnt- and Notch-activated signaling pathways during EMT
TGF-β-induced epithelial to mesenchymal transition. Jian Xu, et al. Cell Res. ;19(2):156-172. PMC4720263, F4

Signaling crosstalk between the TGF-β-activated Smad pathway and the Wnt- and Notch-activated signaling pathways during EMT. TGF-β signaling interacts with the Wnt pathway at multiple levels, by regulating the activity of β-catenin, or through interactions of Smad complexes with β-catenin and/or TCF/LEF1. TGF-β signaling crosstalks with the Notch pathway, through interactions of Smad complexes with RBPJK/CBF1/Su to regulate EMT-related gene transcription.

Automatic matches of the figure's words to Homo sapiens gene names (unchecked): SMAD2, SMAD3, GSK3B, SMAD4, CTNNB1, LEF1, HEY1, CDH1, CDH5
